MIBiG BGC0000228: granaticin

Organism: Streptomyces violaceoruber (NCBI taxon 1935)
Biosynthetic class: PKS
Locus: X16300.1
Annotation: completeness unknown, quality questionable, entry retired (Duplicate of BGC0000227).

Compounds
- granaticin: C22H20O10, 444.1056 Da; SMILES C[C@@H]1[C@@]2([C@@H](C[C@H](O1)C3=C2C(=O)C4=C(C3=O)C(=C5[C@H]6[C@H](CC(=O)O6)OC(C5=C4O)C)O)O)O; bioactivity: antibacterial, cytotoxic; database ids pubchem:29843

Genes, in cluster order
- CAA34367.1. predicted role: biosynthetic, additional; domain order PKS_KR
- CAA34368.1. predicted role: biosynthetic, additional; domain order PKS_KR
- CAA34369.1. predicted role: biosynthetic; domain order PKS_KS(Iterative-KS)
- CAA34370.1. predicted role: biosynthetic; domain order PKS_KS(Iterative-KS)
- CAA34371.1. predicted role: biosynthetic, additional; domain order PP-binding
- CAA34372.1. predicted role: biosynthetic, additional; domain order Polyketide_cyc2

References: PMID 2583128

See also: BGC0000227